BYE1 (SGD:S000001488)
Organism: Saccharomyces cerevisiae S288C
Type: Gene Ontology causal activity model

Annotated activities:
- BYE1 has chromatin binding [direct assay: PMID 24003114]
- BYE1 has histone H3K4me3 reader activity [direct assay: PMID 17142463]
- BYE1 acts in negative regulation of transcription by RNA polymerase II [genetic interaction: PMID 14704159]
- BYE1 has zinc ion binding [automatically integrated combinatorial: PMID 30358795]
Other statements:
- BYE1 (located in nucleus) [curator inference: PMID 14704159]